MNXR147058: nitrite oxidase

Reaction: 2 nitrite + O2 = 2 nitrate
Mass and charge balanced.
Compounds:
- nitrite (MNXM107; chebi:16301), NO2, charge -1, SMILES O=N[O-]
- O2 (MNXM735438; chebi:15379), O2, charge 0, SMILES O=O
- nitrate (MNXM732398; chebi:17632), NO3, charge -1, SMILES O=[N+]([O-])[O-]

The same reaction in each source database:
- ModelSEED rxn14184 (nitrite oxidase; R00800): O2 + 2 Nitrite = 2 H+ + 2 Nitrate
